ZBP1: pathway-derived functional interactions
Reactome functional interaction network. Organism: Homo sapiens.

ZBP1 acts on [activation] CHUK, IKBKB, IKBKG.
ZBP1 acts on [catalysis, shared input] RPS27A, UBA52, UBB, UBC.
ZBP1 inhibits (-) [inhibition, same complex, shared input] IRF3.
ZBP1 is functionally linked, without direction, to [same complex, same reaction, shared input] DTX4, NLRP4, RIPK1.
ZBP1 is functionally linked, without direction, to [same complex, shared input] RIPK3, TBK1.
ZBP1 is functionally linked, without direction, to [same reaction] TICAM1, TLR3.